L-alpha-aminoadipic acid (L-AAA) biosynthesis in Mycobacterium tuberculosis
Subsystem of Rienksma2014 - Genome-scale constraint-based metabolic model of M.tuberculosis (BioModels MODEL1411110000), a genome-scale metabolic model of Mycobacterium tuberculosis. It holds 3 reactions and 2 genes.

1. R00457, EC 2.6.1.36
   2-Oxoglutarate + L-Lysine ⇌ L-Glutamate + L-2-Aminoadipate 6-semialdehyde  (cytoplasm)
   Genes: Rv3290c

2. R02317, EC 1.4.1.18
   L-2-Aminoadipate 6-semialdehyde → Water + Delta-1-piperideine-6-L-carboxylate  (cytoplasm)
   Evidence: PMID 9355735

3. PCD, EC 1.5.-.-
   2 Water + NAD+ + Delta-1-piperideine-6-L-carboxylate → H+ + NADH + L-alpha-Aminoadipic acid  (cytoplasm)
   Genes: Rv3293
   Evidence: PMID 9355735

Genes: Rv3293, Rv3290c